Reaction: N1-Hydroxy-roquefortine C + S-Adenosyl-L-methionine <=> Roquefortine F + S-Adenosyl-L-homocysteine
KEGG reaction R12447

[Equation]
N1-Hydroxy-roquefortine C + S-Adenosyl-L-methionine <=> Roquefortine F + S-Adenosyl-L-homocysteine

[Compounds]
  S-Adenosyl-L-methionine (C00019, C15H22N6O5S)
  S-Adenosyl-L-homocysteine (C00021, C14H20N6O5S)
  N1-Hydroxy-roquefortine C (C22169, C22H23N5O3)
  Roquefortine F (C22171, C23H25N5O3)

[Substrate-product pairs]
  N1-Hydroxy-roquefortine C / Roquefortine F (RC03543)

[Pathways]
  Staurosporine biosynthesis (map00404)
  Biosynthesis of secondary metabolites (map01110)

[Enzymes]
  (EC 2.1.1.-)

[Orthologs]
  glandicoline B O-methyltransferase (ROQN, K23891)

[Comment]
  N1-Hydroxy-roquefortine C O-methyltransferase
